# ELAVL1 (ELAV like RNA binding protein 1)

Organism: Homo sapiens
Source: CollecTRI2
Regulator class: other regulator or complex
Content: signed links from curated resources and from text mining of abstracts (ExTRI2); counts in brackets are statements of an increase or a decrease

Activated targets (1):
- LRP6 (LDL receptor related protein 6): GOA; PMID 27089893
